Curated chemical-gene interactions, Comparative Toxicogenomics Database
Organism: Homo sapiens

The compound results in decreased expression of mRNA:
- TNF (PMID 10606973)

The compound results in decreased expression of protein:
- TNF (PMID 10606973)

Effects on cell and tissue processes:
- [Dinoprostone co-treated with the compound] results in decreased apoptotic process, in Neutrophils (PMID 10971513)

Compound: CC 3052 (MeSH C115112)
